Curated chemical-gene interactions, Comparative Toxicogenomics Database
Organism: Sus scrofa

Effects on cell and tissue processes:
- the compound promotes the reaction [Cadmium Chloride results in increased apoptotic process], in Granulosa Cells, Cell Line (PMID 23575899)

Compound: parthenolide (MeSH C002669)
